# Follicle-stimulating hormone receptor (FSHR, UniProt P23945)

Organism: Homo sapiens

## Transport
Vasopressin: Pituitary Gland => Blood Vessel; transporter in Cell Membrane

## Reactions it takes part in
Follicle-stimulating hormone receptor bound to G protein complex + Guanosine triphosphate => Guanine nucleotide-binding protein gamma-beta + Guanine nucleotide-binding protein alpha + Follicle-stimulating hormone receptor + Guanosine diphosphate

## Function
Receptor for follicle-stimulating hormone. The activity of this receptor is mediated by G proteins which activate adenylate cyclase